Drug: Thyromedan hydrochloride (USAN)
KEGG drug D06119

[Properties]
* Formula: C21H24I3NO4. HCl
* Exact mass: 770.8606
* Mol weight: 771.59

[Efficacy]
* Thyromimetic

[Cross-references]
* CAS: 57-65-8
* PubChem: 47207777
* LigandBox: D06119
* NIKKAJI: J244.784C
